Organism: Homo sapiens
Source: CORUM
Cell line: normal human pancreatic duct epithelial (HPDE) cells, Colo357; pancreatic ductal adenocarcinoma (PDA
Purification: coimmunoprecipitation
Reference: PMID 23544174

Subunits (3):
- NHERF1 (NHERF family PDZ scaffold protein 1): Na(+)/H(+) exchange regulatory cofactor NHE-RF1
- CXCR2 (C-X-C motif chemokine receptor 2): C-X-C chemokine receptor type 2
- PLCB3 (phospholipase C beta 3): 1-phosphatidylinositol 4,5-bisphosphate phosphodiesterase beta-3

Complex: CXCR2-SLC9A3R1-PLCB3 complex
CXCR2 is physically coupled to its downstream effector phospholipase C-beta3 (PLC-beta3) that is mediated by PDZ scaffold protein Na(+)/H(+) exchange regulatory factor 1 (NHERF1) into a macromolecular signaling complex both in vitro and in pancreatic cancer cells (PMID: 23544174).
Synonyms: CXCR2-NHERF1-PLC-beta-3 complex
Functions: G protein-coupled receptor signaling pathway; cell population proliferation; chemokine-mediated signaling pathway
Disease: The signaling mediated by the chemokine receptor CXC chemokine receptor 2 (CXCR2) plays an important role in promoting the progression of many cancers, including pancreatic cancer. Disrupting the CXCR2 complex significantly inhibited the malignant cellular functions (i.e., proliferation and invasion) in vitro and pancreatic tumor growth in vivo (PMID: 23544174).
